Pathway figure: p38 functions in neurological and psychiatric disorders
Paper: Functions of p38 MAP Kinases in the Central Nervous System. Prita R. Asih, et al. Front Mol Neurosci. 2020;13:570586. PMC7509416, F5
Possible Homo sapiens genes, matched automatically to the figure's text: SOD1, TRPV1, MST1, CIB1
Possible Mus musculus genes, matched automatically to the figure's text: Sod1, Trpv1, Mst1, Cib1, Ltp, da

Caption: p38 functions in neurological and psychiatric disorders. Mechanisms involving p38 kinases have been described for a variety of neurological and psychiatric disorders. (A) In ischemia or traumatic brain injury, microglial p38α and p38β contribute to neuroinflammation by targeting MAPKAP kinase-2 (MK2), which promotes the release of proinflammatory cytokines. This mechanism is relevant to other conditions associated with neuroinflammation. Hypoxia is a key stimulus activating p38α and p38γ in neurons and microglia. (B) In nociception and pain, p38α in nociceptive neurons promotes the expression of TRPV1 channels that contribute to nociception. p38β in spinal cord neurons promotes nociception, while microglial p38β has an inhibitory role in nociception. (C) In ALS mouse models based on mutant SOD1, p38α downstream of ASK1 or MST1 is activated and impairs retrograde transport. (D) In Alzheimer’s disease, neuronal p38α can be activated by a variety of stimuli, including amyloid-beta, RAGE or aberrant glutamate receptor engagement. p38α activity promotes amyloid aggregation, LTP and neuroinflammation. p38γ inhibits the toxic function of tau in neurons by direct phosphorylation of tau. Interestingly, microglial p38α reduces amyloid plaque load in models of AD by promoting phagocytic activity. (E) In Parkinson’s disease, p38α in dopaminergic neurons is activated by alpha-synuclein aggregates. p38α promotes DA neuron loss by direct phosphorylation of Parkin-1. Activity in DA neurons is regulated by ASK1 upstream of p38α. This pathway can be inhibited by survival factors CIB1 and klotho.
